Transcription factor: ATF2 (activating transcription factor 2)
Species: Homo sapiens
Database: TRRUST v2
Content: regulatory links found by sentence-based text mining and checked by hand

Activated targets (15):
- APOC3 (apolipoprotein C3): PMID 9760243
- ATF3 (activating transcription factor 3): PMID 10979959, 20581861, 8576171
- CCND1 (cyclin D1): PMID 10464245, 10915780
- IFNB1 (interferon beta 1): PMID 17496231, 10848607
- IFNG (interferon gamma): PMID 12836278, 18641343, 20006311, 20304822
- INS (insulin): PMID 21278380, 10909971
- JUN (Jun proto-oncogene, AP-1 transcription factor subunit): PMID 9502786
- MMP2 (matrix metallopeptidase 2): PMID 17079470, 17258390
- PCK1 (phosphoenolpyruvate carboxykinase 1): PMID 12453892
- PLAT (plasminogen activator, tissue type): PMID 8647095
- POLB (DNA polymerase beta): PMID 10518804
- RELA (RELA proto-oncogene, NF-kB subunit): PMID 21350211
- RETN (resistin): PMID 20360975
- ST3GAL5 (ST3 beta-galactoside alpha-2,3-sialyltransferase 5): PMID 21699754
- TNF (tumor necrosis factor): PMID 10688670, 10748079, 10913190, 20068037

Repressed targets (3):
- KAT5 (lysine acetyltransferase 5): PMID 18397884
- TGFB2 (transforming growth factor beta 2): PMID 1400310
- NOS3 (nitric oxide synthase 3): PMID 16497991

Targets, direction not stated (14):
- CYP11B2 (cytochrome P450 family 11 subfamily B member 2): PMID 11196473
- FN1 (fibronectin 1): PMID 10471826
- MAP3K1 (mitogen-activated protein kinase kinase kinase 1): PMID 9710625
- CYP11B1 (cytochrome P450 family 11 subfamily B member 1): PMID 11014212, 11196473
- DUSP10 (dual specificity phosphatase 10): PMID 17681939
- PTGS2 (prostaglandin-endoperoxide synthase 2): PMID 11278336, 12057991
- PLAU (plasminogen activator, urokinase): PMID 10454570
- IMPDH2 (inosine monophosphate dehydrogenase 2): PMID 9278455
- FASLG (Fas ligand): PMID 19670268, 9710625
- CDKN1A (cyclin dependent kinase inhibitor 1A): PMID 10506225
- DUSP1 (dual specificity phosphatase 1): PMID 17681939
- ITGB8 (integrin subunit beta 8): PMID 21878622
- FAS (Fas cell surface death receptor): PMID 19670268
- PCK2 (phosphoenolpyruvate carboxykinase 2, mitochondrial): PMID 11042264
